RPL7: innate immunity interactions
Curated in InnateDB. Organism: Homo sapiens.

- EED interacts with RPL7 (physical association). anti bait coimmunoprecipitation, epithelial cell, prostate gland, PMID 24457600; affinity chromatography technology, PMID 24457600
- RNF2 interacts with RPL7 (physical association). anti bait coimmunoprecipitation, epithelial cell, prostate gland, PMID 24457600; affinity chromatography technology, PMID 24457600